Organism: Homo sapiens
Source: GPCRdb, functional category of intercellular communication
Parent category: receptor

Members (4):
1. ADORA1, ADORA2A, ADORA2B, ADORA3

Category: class a rhodopsin nucleotide adenosine